Data on one enzyme class from the literature (BRENDA) (part 5 of 5)
Reaction: acetyl-CoA + choline = CoA + O-acetylcholine

Molecular weight:
- overview; Gallus gallus, Drosophila sp. (in: flies), Homo sapiens, Rattus norvegicus, Bos taurus, Torpedo sp., Drosophila melanogaster, Tetronarce californica [McGeer 1984, Chao 1980]
- 106000 Da (largest aggregate, formation after ammonium sulfate fractionation, gel filtration); Bos taurus [Chao 1974]
- 120000-125000 Da (peaks A, B1, gel filtration, gel electrophoresis); Doryteuthis opalescens [Husain 1973]
- 128000 Da (gel filtration); Catfish [Su 1980]
- 13000 Da (1 * 54000 + 1 * 13000, major form isolated, may be generated from monomeric form by limited proteolysis, SDS-PAGE); Drosophila melanogaster [Slemmon 1984]
- 140000 Da (gradient polyacrylamide electrophoresis); Catfish [Su 1980]
- 200000 Da (peak B2, gel filtration, gel electrophoresis); Doryteuthis opalescens [Husain 1973]
- 30000-300000 Da (self-association to large aggregates, gel filtration, sedimentation equilibrium); Doryteuthis pealeii [Polsky 1976b]
- 34000 Da (dimer or tetramer: 2 * 68000 or 4 * 34000, SDS-PAGE); Catfish [Su 1980]
- 34000 Da (x * 69000 + x * 34000, SDS-PAGE); Bos taurus [Malthe-Sorensson 1978]
- 37000 Da (x * 37000 + x * 56000, SDS-PAGE, ultracentrifugation in presence of guanidine-HCl); Doryteuthis pealeii [Polsky 1976b]
- 42000 Da (2 * 42000, SDS-PAGE); Electrophorus electricus [Tavares 1998]
- 49000 Da (pChAT); Rattus norvegicus [Matsuo 2005]
- 54000 Da (1 * 54000 + 1 * 13000, major form isolated, may be generated from monomeric form by limited proteolysis, SDS-PAGE); Drosophila melanogaster [Slemmon 1984]
- 54000 Da (x * 54000 + x * 67000, SDS-PAGE); Drosophila melanogaster [Slemmon 1982]
- 56000 Da (x * 37000 + x * 56000, SDS-PAGE, ultracentrifugation in presence of guanidine-HCl); Doryteuthis pealeii [Polsky 1976b]
- 62000 Da (x * 62000, form 1, x * 67000, form 2, SDS-PAGE); Homo sapiens [Peng 1986]
- 62000 Da (x * 62000, peripheral type enzyme, SDS-PAGE); Octopus vulgaris [Sakaue 2014]
- 65000 Da (1 * 65000, SDS-PAGE); Schistocerca gregaria [Lutz 1988]
- 65000 Da (x * 65000, SDS-PAGE); Homo sapiens [Vijayaraghavan 2013]
- 66000 Da (1 * 66000, SDS-PAGE); Homo sapiens, Rattus norvegicus [Roskoski 1975, Ryan 1979]
- 66800 Da (gel filtration); Schistocerca gregaria [Lutz 1988]
- 67000 Da (1 * 67000, SDS-PAGE); Drosophila melanogaster [Slemmon 1984]
- 67000 Da (x * 54000 + x * 67000, SDS-PAGE); Drosophila melanogaster [Slemmon 1982]
- 67000 Da (x * 62000, form 1, x * 67000, form 2, SDS-PAGE); Homo sapiens [Peng 1986]
- 67000-69000 Da (gel filtration); Homo sapiens, Rattus norvegicus [Roskoski 1975, Ryan 1979]
- 67000-69000 Da (gel filtration, sucrose density gradient centrifugation); Drosophila melanogaster [Slemmon 1982]
- 67000-69000 Da (native PAGE); Gallus gallus [Peng 1981]
- 68000 Da (1 * 68000, enzyme is initially synthesized as 75 kDa precursor-protein, SDS-PAGE); Drosophila melanogaster, Rattus norvegicus [Carbini 1993]
- 68000 Da (dimer or tetramer: 2 * 68000 or 4 * 34000, SDS-PAGE); Catfish [Su 1980]
- 68000 Da (gel filtration); Rattus norvegicus [Cai 2004]
- 68300 Da (x * 68300, SDS-PAGE); Torpedo marmorata [Raeber 1989]
- 68500 Da (1 * 68500, SDS-PAGE); Rattus norvegicus [Habert 1992]
- 69000 Da (cChAT); Rattus norvegicus [Matsuo 2005]
- 69000 Da (x * 69000 + x * 34000, SDS-PAGE); Bos taurus [Malthe-Sorensson 1978]
- 71000 Da (gel filtration); Caenorhabditis elegans [Rand 1985]
- 72000 Da (x * 72000, isozyme CAT-A, x * 76000, isozyme CAT-B, SDS-PAGE); Bos taurus [Cozzari 1983]
- 76000 Da (pChAT with GFP as fusion protein); Rattus norvegicus [Matsuo 2005]
- 76000 Da (x * 72000, isozyme CAT-A, x * 76000, isozyme CAT-B, SDS-PAGE); Bos taurus [Cozzari 1983]
- 80000 Da (gel filtration); Electrophorus electricus [Tavares 1998]
- 81000 Da (x * 81000, common type enzyme, SDS-PAGE); Octopus vulgaris [Sakaue 2014]
- 96000 Da (cChAT with GFP as fusion protein); Rattus norvegicus [Matsuo 2005]

pH optimum:
- broad optimum in alkaline range; Doryteuthis pealeii, Doryteuthis opalescens [Polsky 1976a]
- 6.3 (without NaCl in assay medium); Homo sapiens [Schuberth 1966]
- 7-8 (presence of NaCl); Homo sapiens [Schuberth 1966]
- 7.2; Catfish [Su 1980]
- 7.4; Gallus gallus [Peng 1981]
- 7.4 (assay at); Mus musculus [Fujii 2009]
- 8.3; Homo sapiens [Peng 1986]

Temperature optimum:
- 37 °C (assay at); Mus musculus, Rattus norvegicus [Fujii 2009, Burgess 2009]
- 38 °C; Homo sapiens [Vijayaraghavan 2013]

Temperature range:
- 5-45 °C; Carassius auratus [Hebb 1972]

Thermal stability:
- increasing ionic strength increases susceptibility to thermal degradation; Homo sapiens [Hersh 1978]
- 37 °C (60% sucrose, 1 mg/ml bovine serum albumin, 2 h stable); Doryteuthis pealeii, Doryteuthis opalescens [Polsky 1976a]

Stability:
- acetyl-CoA stabilizes; Homo sapiens [Peng 1986]
- bovine serum albumin stabilizes; Doryteuthis pealeii, Doryteuthis opalescens, Rattus norvegicus, Bos taurus [Polsky 1976a, Ryan 1979]
- choline chloride stabilizes; Homo sapiens [Peng 1986]
- EDTA stabilizes; Doryteuthis pealeii, Doryteuthis opalescens [Polsky 1976a]
- ethylene glycol stabilizes; Rattus norvegicus [Dietz 1980]
- increasing ionic strength increases susceptibility to proteolysis and thermal degradation; Homo sapiens [Hersh 1978]
- sucrose stabilizes; Doryteuthis pealeii, Doryteuthis opalescens [Polsky 1976a]

Storage:
- -20°C, partially purified preparation, several months stable, less stable in purified state; Homo sapiens [Roskoski 1975]
- -20°C, several months; Homo sapiens [Schuberth 1966]
- 4°C, 24 h, less than 10% loss of activity; Homo sapiens [Froissart 1981]

Oxidation stability:
- extremely sensitive to oxidation due to its cysteine-rich nature, oxidation causes formation of dimers and loss of activity; Homo sapiens [Kim 2005]

Crystal structure:
- hanging drop vapor diffusion method; Rattus norvegicus [Lian 2004]
- sitting drop vapor diffusion method; Rattus norvegicus [Cai 2004]
- vapor diffusion crystallization; Rattus norvegicus [Govindasamy 2004]

Cloning:
- cDNAs encoding splicing variants cChAT and pChAT, purified from the rat striatum and pterygopalatine ganglion, respectively, expression analysis. Recombinant expression in HEK-293 cells; Rattus norvegicus [Saito 2009]
- expressed as GFP fusion protein in HEK293 cells; Rattus norvegicus [Matsuo 2005]
- expressed in Escherichia coli B834; Rattus norvegicus [Lian 2004]
- expression in Escherichia coli; Drosophila sp. (in: flies) [Carbini 1990]
- expression in FR3T3 fibroblasts, SN6 cells and transgenic mice, a 3800-bp 5'flanking segment from the rat ChAT gene promotor directed cell type-specific expression of a reporter gene in cholinergic cells. A 2342-bp segment from the 5' flanking region of the ChAT gene behaves as an enhancer in cholinergic cells but as a repressor in noncholinergic cells in an orientation-independent manner; Rattus norvegicus [Loennerberg 1995]
- expression in HEK-293 cell; Homo sapiens [Morey 2017]
- expression in Spodoptera frugiperda Sf9 cells; Rattus norvegicus [Habert 1992]
- expression in Spodoptera frugiperda Sf9 cells using a baculovirus expression system; Rattus norvegicus [Habert 1992]
- expression of wild-type- and S440A mutant-enzyme in HEK293 cells; Homo sapiens [Dobransky 2001]
- large-scale expression as His-tag or chitin-binding-domain fusion protein in Escherichia coli, His-tag fusion protein expresses in inclusion bodies at 37°C growth temperature and in soluble form at 20°C, chitin-binding-domain fusion protein expressed at 15°C but not at 37°C; Homo sapiens [Kim 2005]
- residues 18-617 of full length DNA expressed in Escherichia coli DH5alphaFIQ; Rattus norvegicus [Cai 2004]
- stable expression of the enzyme in NIH-3T3 fibroblasts, expression of ChAT and high-affinity choline transporter CHT1 in NIH-3T3 cells giving NIH3T3ChAT 112-1 cells leading to increased binding of the CHT1 inhibitor hemicholinium-3 and greater choline uptake and acetylcholine synthesis compared to NIH3T3ChAT 103-1 cells, a CHT1-negative control cell line; Mus musculus [Fujii 2009]
- two fragments of the hChAT gene are used for functional analysis carrying 944 bp (P1) and 4000 bp (P2) of the 5' flanking region in front of the chloramphenicol acetyltransferase (CAT) reporter gene. They are transfected in NG108-15, SN6 and COS-1 cells; Homo sapiens [Quirin-Stricker 1997]

Purification:
- 2 isozymes; Doryteuthis pealeii, Doryteuthis opalescens, Bos taurus [Polsky 1976a, Ryan 1979, Husain 1973]
- large scale; Sus scrofa [Ostermann 1990]
- overview procedures; Gallus gallus, Drosophila sp. (in: flies), Torpedo sp., Tetronarce californica [McGeer 1984, Chao 1980]
- partial; Caenorhabditis elegans [Rand 1985]
- placental acidic and basic form; Homo sapiens [Froissart 1981]
- recombinant enzyme using His-tag; Rattus norvegicus [Lian 2004]
- recombinant proteins using His-tag or chitin-binding-domain; Homo sapiens [Kim 2005]

Application:
- analysis (real-time multiplex PCR technique can be carried out in a single tube and can differentiate between the polymorphic sites of the ChAT gene associated with Alzheimers disease); Homo sapiens [Park 2007]
- diagnostics (ChAT is selected as a marker of cholinergicneurons. In the CA1 region of hippocampus of mice, several of the insulin signaling-related proteins are co-located with ChAT, and most double immunoreactive positive cells are pyramidal cells); Mus musculus [Wang 2009]
- medicine (a severe case of congenital myasthenia gravis in a Chinese newborn is reported who presents with complete ptosis, severe hypotonia, dysphagia and respiratory insufficiency with recurrent apnea that requires mechanical ventilatory support since birth. The infant has heterozygous mutations in the choline acetyltransferase genes, p.T553N and p.S704P); Homo sapiens [Yeung 2009]
- medicine (investigation of three ChAt gene polymorphisms in schizophrenia. Evidence for an influence of a 5' promoter polymorphism, rs1880676A/G, on susceptibility to the disorder among individuals of Basque origin. Evidence for a similar though less significant, influence for a second polymorphism of putative function, rs3810950); Homo sapiens [Mancama 2007]
- medicine (promoting ChAT activity and acetylcholine release can lead to treatments for neurodegenerative diseases with cholinergic deficits, such as Alzheimers disease); Rattus norvegicus [Burgess 2009]
- medicine ChAT 2384 A allele is a risk factor for Alzheimer’s disease and mild cognitive impairment; Homo sapiens [Tang 2008]
- pharmacology (Nelumbo nucifera semen extract improves memory in rats with scopolamine-induced dementia through the induction of choline acetyltransferase expression and inhibition of acetylcholinesterase activity); Rattus norvegicus [Oh 2009]

Enzyme: EC 2.3.1.6: choline O-acetyltransferase.
Names used:
- cChAT (common choline O-acetyltransferase); Cavia porcellus, Rattus norvegicus [Chiocchetti 2003, Matsuo 2005]
- cChAT (common type choline acetyltransferase); Rattus norvegicus [Bellier 2007]
- ChAT; Homo sapiens, Rattus norvegicus, Polygonatum multiflorum, Spinacia oleracea, Arachis hypogaea, Oryza sativa, Pinus densiflora, Ipomoea batatas, Allium tuberosum, Allium fistulosum, Prunus armeniaca, Wolfiporia cocos, Cichorium intybus, Diospyros kaki, Cuscuta japonica, Codonopsis lanceolata, Coix lacryma-jobi, Cornus officinalis, Eucommia ulmoides, Euryale ferox, Oenanthe siolonifera, Paeonia suffruticosa, Perilla frutescens var. acuta, Pinus koraiensis, Polygonatum sibiricum, Rosa laevigata, Saposhnikovia divaricata, Sasamorpha purpurascens, Xenopus laevis, Ambystoma mexicanum, Ambystoma tigrinum, Pelophylax perezi, Epidalea calamita, Pleurodeles waltl, Carassius auratus, Trachemys scripta elegans, Octopus vulgaris, Danio rerio, Mus musculus [Mancama 2007, Row 2007, Kim 2007, Morona 2007, Park 2007, Giraldez-Perez 2009, Lee 2007, D'Este 2008, Bohacek 2008, Wang 2008, Santamaria 2009, Contestabile 2008, Murphy 2007, Lopez 2007, Wang 2009, Ray 2009, de Sales Santos 2010, Tateno 2009, Saito 2009, Fujii 2009, Burgess 2009, Profita 2009, de Freitas 2010, Oh 2009, Sales 2010]
- ChAT; further papers [Kitanishi 2013, Sakaue 2014, Fgaier 2015, Bader 2014, Mukaetova-Ladinska 2013, Tujioka 2014, Vijayaraghavan 2013, Morey 2017]
- choline acetyltransferase; Homo sapiens, Rattus norvegicus, Polygonatum multiflorum, Spinacia oleracea, Arachis hypogaea, Oryza sativa, Pinus densiflora, Ipomoea batatas, Allium tuberosum, Allium fistulosum, Prunus armeniaca, Wolfiporia cocos, Cichorium intybus, Diospyros kaki, Cuscuta japonica, Codonopsis lanceolata, Coix lacryma-jobi, Cornus officinalis, Eucommia ulmoides, Euryale ferox, Oenanthe siolonifera, Paeonia suffruticosa, Perilla frutescens var. acuta, Pinus koraiensis, Polygonatum sibiricum, Rosa laevigata, Saposhnikovia divaricata, Sasamorpha purpurascens, Xenopus laevis, Ambystoma mexicanum, Ambystoma tigrinum, Pelophylax perezi, Epidalea calamita, Pleurodeles waltl, Carassius auratus, Octopus vulgaris, Danio rerio, Mus musculus [Mancama 2007, Tujioka 2009, Row 2007, Kim 2007, Morona 2007, Park 2007, Giraldez-Perez 2009, D'Este 2008, Bohacek 2008, Wang 2008, Santamaria 2009, Yeung 2009, Lopez 2007, Wang 2009, Ray 2009, de Sales Santos 2010, Tateno 2009, Saito 2009, Fujii 2009, Burgess 2009, Profita 2009, de Freitas 2010, Oh 2009, Sales 2010, Kitanishi 2013]
- choline acetyltransferase; further papers [Sakaue 2014, Fgaier 2015, Bader 2014, Mukaetova-Ladinska 2013, Tujioka 2014]
- choline-acetyltransferase; Homo sapiens [Vijayaraghavan 2013]
- pChAT; Rattus norvegicus [Hanada 2013]
- pChAT (a variant form of choline acetyltransferase); Rattus norvegicus [Yasuhara 2007]
- pChAT (peripheral choline O-acetyltransferase, predominantly found in peripheral neurons); Cavia porcellus, Rattus norvegicus [Chiocchetti 2003, Matsuo 2005]
- pChAT (splice variant of choline acetyltransferase); Rattus norvegicus [Yasuhara 2008, Bellier 2007]
- peripheral type of choline acetyltransferase; Rattus norvegicus [Hanada 2013]

References:
[McGeer 1984] McGeer, P.L.; McGeer, E.G.; Peng, J.H. Choline acetyltransferase: purification and immunohistochemical localization (1984), Life Sci., 34, 2319-2336.
[Chao 1980] Chao, L.P. Choline acetyltransferase: purification and characterization (1980), J. Neurosci. Res., 5, 85-115.
[Ostermann 1990] Ostermann, C.; Dickmann, U.; Muley, T.; Mäder, M. Large-scale purification of choline acetyltransferase and production of highly specific antisera (1990), Eur. J. Biochem., 192, 215-218.
[Raeber 1989] Raeber, A.J.; Riggio, G.; Waser, P.G. Purification and isolation of choline acetyltransferase from the electric organ of Torpedo marmorata by affinity chromatography (1989), Eur. J. Biochem., 186, 487-492.
[Cozzari 1983] Cozzari, C.; Hartman, B.K. Choline acetyltransferase. Purification procedure and factors affecting chromatographic properties and enzyme stability (1983), J. Biol. Chem., 258, 10013-10019.
[Slemmon 1982] Slemmon, J.R.; Salvaterra, P.M.; Crawford, G.D.; Roberts, E. Purification of choline acetyltransferase from Drosophila melanogaster (1982), J. Biol. Chem., 257, 3847-3852.
[Habert 1992] Habert, E.; Birman, S.; Mallet, J. High-level synthesis and fate of acetylcholine in baculovirus-infected cells: characterization and purification of recombinant rat choline acetyltransferase (1992), J. Neurochem., 58, 1447-1453.
[Carbini 1990] Carbini, L.; Rodriguez, G.; Hersh, L.B. Kinetic and inactivation studies of recombinant Drosophila choline acetyltransferase (1990), Brain Res. Bull., 24, 119-124.
[Lutz 1988] Lutz, E.M.; Lloyd, S.J.; Tyrer, N.M. Purification of choline acetyltransferase from the locust Schistocerca gregaria and production of serum antibodies to this enzyme (1988), J. Neurochem., 50, 82-89.
[Peng 1986] Peng, J.H.; McGeer, P.L.; McGeer, E.G. Membrane-bound choline acetyltransferase from human brain: purification and properties (1986), Neurochem. Res., 11, 959-971.
[Rand 1985] Rand, J.B.; Russell, R.L. Properties and partial purification of choline acetyltransferase from the nematode Caenorhabditis elegans (1985), J. Neurochem., 44, 189-200.
[Slemmon 1984] Slemmon, J.R.; Salvaterra, P.M.; Roberts, E. Molecular characterization of choline acetyltransferase from Drosophila melanogaster (1984), Neurochem. Int., 6, 519-525.
[Peng 1981] Peng, J.H.; Ma, K.; Sung, S.C. Purification of chicken brain choline acetyltransferase (1981), Neurochem. Int., 3, 377-383.
[Froissart 1981] Froissart, C.; Massarelli, R. Placental choline acetyltransferase purification and properties (1981), Adv. Behav. Biol., 25, 91-95.
[Su 1980] Su, Y.Y.T.; Wu, J.Y.; Lam, D.M.K. Purification and some properties of choline acetyltransferase from catfish brain (1980), J. Neurochem., 34, 438-445.
[Dietz 1980] Dietz, G.W.; Salvaterra, P.M. Purification and peptide mapping of rat brain choline acetyltransferase (1980), J. Biol. Chem., 255, 10612-10617.
[Polsky 1976a] Polsky, R.; Shuster, L. Preparation and characterization of two isozymes of choline acetyltransferase from squid head ganglia. I. Purification and properties (1976), Biochim. Biophys. Acta, 445, 25-42.
[Polsky 1976b] Polsky, R.; Shuster, L. Preparation and characterization of two isozymes of choline acetyltransferase from squid head ganglia. II. Self-association, molecular weight determinations, and studies with inactivating antisera (1976), Biochim. Biophys. Acta, 445, 43-66.
[Roskoski 1975] Roskoski, R.; Lim, C.T.; Roskoski, L.M. Human brain and placental choline acetyltransferase: purification and properties (1975), Biochemistry, 14, 5105-5110.
[Ryan 1979] Ryan, R.L.; McClure, W.O. Purification of choline acetyltransferase from rat and cow brain (1979), Biochemistry, 18, 5357-5365.
[Hersh 1978] Hersh, L.B.; Peet, M. Effect of salts on the physical and kinetic properties of human placental choline acetyltransferase (1978), J. Neurochem., 30, 1087-1093.
[Malthe-Sorensson 1978] Malthe-Sorensson, D.; Lea, T.; Fonnum, F.; Eskeland, T. Molecular characterization of choline acetyltransferase from bovine brain caudate nucleus and some immunological properties of the highly purified enzyme (1978), J. Neurochem., 30, 35-46.
[Chao 1974] Chao, L.P.; Wolfgram, F. Activation, inhibition and aggregation of choline acetyltransferase (EC 2-3-1-6) (1974), J. Neurochem., 23, 697-701.
[Husain 1973] Husain, S.S.; Mautner, H.G. The purification of choline acetyltransferase of squid-head ganglia (1973), Proc. Natl. Acad. Sci. USA, 70, 3749-3753.
[Hebb 1972] Hebb, C.; Stephens, T.C.; Smith, M.W. Effect of environmental temperature on the kinetic properties of goldfish brain choline acetyltransferase (1972), Biochem. J., 129, 1013-1021.
[Schuberth 1966] Schuberth, J. Choline acetyltransferase. Purification and effect of salts on the mechanism of the enzyme-catalyzed reaction (1966), Biochim. Biophys. Acta, 122, 470-481.
[Carbini 1993] Carbini, L.A.; Hersh, L.B. Functional analysis of conserved histidines in choline acetyltransferase by site-directed mutagenesis (1993), J. Neurochem., 61, 247-253.
[Quirin-Stricker 1997] Quirin-Stricker, C.; Mauvais, C.; Schmitt, M. Transcriptional activation of human choline acetyltransferase by AP2- and NGF-induced factors (1997), Mol. Brain Res., 49, 165-174.
[Tavares 1998] Tavares, N.N.; Hasson-Voloch, A. Choline acetyltransferase from the electric organ of Electrophorus electricus (L.)-physicochemical characterization and immunochemical identification (1998), Z. Naturforsch. C, 53, 407-415.
[Loennerberg 1995] Loennerberg, P.; Lendahl, U.; Funakoshi, H.; Aerhlund-Richter, L.; Persson, H.; Ibanez, C.F. Regulatory region in choline acetyltransferase gene directs developmental and tissue-specific expression in transgenic mice (1995), Proc. Natl. Acad. Sci. USA, 92, 4046-4050.
[Dobransky 2001] Dobransky, T.; Davis, W.L.; Rylett, R.J. Functional characterization of phosphorylation of 69-kDa human choline acetyltransferase at serine 440 by protein kinase C (2001), J. Biol. Chem., 276, 22244-22250.
[Lian 2004] Lian, W.; Gu, Y.; Pedersen, B.; Kukar, T.; Govindasamy, L.; Agbandje-McKenna, M.; Jin, S.; McKenna, R.; Wu, D. Crystallization and preliminary X-ray crystallographic studies on recombinant rat choline acetyltransferase (2004), Acta Crystallogr. Sect. D, 60, 374-375.
[Chiocchetti 2003] Chiocchetti, R.; Poole, D.P.; Kimura, H.; Aimi, Y.; Robbins, H.L.; Castelucci, P.; Furness, J.B. Evidence that two forms of choline acetyltransferase are differentially expressed in subclasses of enteric neurons (2003), Cell Tissue Res., 311, 11-22.
[Cai 2004] Cai, Y.; Cronin, C.N.; Engel, A.G.; Ohno, K.; Hersh, L.B.; Rodgers, D.W. Choline acetyltransferase structure reveals distribution of mutations that cause motor disorders (2004), EMBO J., 23, 2047-2058.
[Govindasamy 2004] Govindasamy, L.; Pedersen, B.; Lian, W.; Kukar, T.; Gu, Y.; Jin, S.; Agbandje-McKenna, M.; Wu, D.; McKenna, R. Structural insights and functional implications of choline acetyltransferase (2004), J. Struct. Biol., 148, 226-235.
[Matsuo 2005] Matsuo, A.; Bellier, J.P.; Hisano, T.; Aimi, Y.; Yasuhara, O.; Tooyama, I.; Saito, N.; Kimura, H. Rat choline acetyltransferase of the peripheral type differs from that of the common type in intracellular translocation (2005), Neurochem. Int., 46, 423-433.
[Kim 2005] Kim, A.R.; Doherty-Kirby, A.; Lajoie, G.; Rylett, R.J.; Shilton, B.H. Two methods for large-scale purification of recombinant human choline acetyltransferase (2005), Protein Expr. Purif., 40, 107-117.
[Mancama 2007] Mancama, D.; Mata, I.; Kerwin, R.W.; Arranz, M.J. Choline acetyltransferase variants and their influence in schizophrenia and olanzapine response (2007), Am. J. Med. Genet. B Neuropsychiatr. Genet., 144B, 849-853.
[Tujioka 2009] Tujioka, K.; Shi, X.; Ohsumi, M.; Tuchiya, T.; Hayase, K.; Uchida, T.; Ikeda, S.; Morishita, A.; Yokogoshi, H. Effect of quantity and quality of dietary protein on choline acetyltransferase and nerve growth factor, and their mRNAs in the cerebral cortex and hippocampus of rats (2009), Amino Acids, 36, 13-19.
[Row 2007] Row, B.W.; Kheirandish, L.; Cheng, Y.; Rowell, P.P.; Gozal, D. Impaired spatial working memory and altered choline acetyltransferase (CHAT) immunoreactivity and nicotinic receptor binding in rats exposed to intermittent hypoxia during sleep (2007), Behav. Brain Res., 177, 308-314.
[Kim 2007] Kim, M.J.; Choi, S.J.; Kim, H.K.; Kim, C.J.; Hong, B.; Kim, Y.J.; Shin, D.H. Activation effects of Allium tuberosum Rottl. on choline acetyltransferase (2007), Biosci. Biotechnol. Biochem., 71, 226-230.
[Yasuhara 2007] Yasuhara, O.; Aimi, Y.; Shibano, A.; Kimura, H. Primary sensory neurons containing choline acetyltransferase of the peripheral type in the rat trigeminal ganglion and their relation to neuropeptides-, calbindin- and nitric oxide synthase-containing cells (2007), Brain Res., 1141, 92-98.
[Morona 2007] Morona, R.; Moreno, N.; Lopez, J.M.; Gonzalez, A. Comparative analysis of calbindin D-28K and calretinin in the retina of anuran and urodele amphibians: Colocalization with choline acetyltransferase and tyrosine hydroxylase (2007), Brain Res., 1182, 34-49.
[Park 2007] Park, H.D.; Park, K.U.; Kim, K.W.; Song, J.; Chang, H.E.; Heo, S.R.; Lee, H.J.; Kim, J.Q. Real-time multiplex PCR assay for genotyping of three apolipoprotein E alleles and two choline acetyltransferase alleles with three hybridization probes (2007), Clin. Chem. Lab. Med., 45, 346-350.
[Tang 2008] Tang, M.; Rao, D.; Ma, C.; Guo, Y.; Han, H.; Ling, K.; Ling, Y. Evaluation of choline acetyltransferase gene polymorphism (2384 G/A) in Alzheimers disease and mild cognitive impairment (2008), Dement. Geriatr. Cogn. Disord., 26, 9-14.
[Giraldez-Perez 2009] Giraldez-Perez, R.M.; Gaytan, S.P.; Torres, B.; Pasaro, R. Co-localization of nitric oxide synthase and choline acetyltransferase in the brain of the goldfish (Carassius auratus) (2009), J. Chem. Neuroanat., 37, 1-17.
[Lee 2007] Lee, E.J.; Merwine, D.K.; Padilla, M.; Grzywacz, N.M. Choline acetyltransferase-immunoreactive neurons in the retina of normal and dark-reared turtle (2007), J. Comp. Neurol., 503, 768-778.
[Yasuhara 2008] Yasuhara, O.; Aimi, Y.; Matsuo, A.; Kimura, H. Distribution of a splice variant of choline acetyltransferase in the trigeminal ganglion and brainstem of the rat: comparison with calcitonin gene-related peptide and substance P (2008), J. Comp. Neurol., 509, 436-448.
[D'Este 2008] D'Este, L.; Kimura, S.; Casini, A.; Matsuo, A.; Bellier, J.P.; Kimura, H.; Renda, T.G. First visualization of cholinergic cells and fibers by immunohistochemistry for choline acetyltransferase of the common type in the optic lobe and peduncle complex of Octopus vulgaris (2008), J. Comp. Neurol., 509, 566-579.
[Bellier 2007] Bellier, J.P.; Kimura, H. Acetylcholine synthesis by choline acetyltransferase of a peripheral type as demonstrated in adult rat dorsal root ganglion (2007), J. Neurochem., 101, 1607-1618.
[Bohacek 2008] Bohacek, J.; Bearl, A.M.; Daniel, J.M. Long-term ovarian hormone deprivation alters the ability of subsequent oestradiol replacement to regulate choline acetyltransferase protein levels in the hippocampus and prefrontal cortex of middle-aged rats (2008), J. Neuroendocrinol., 20, 1023-1027.
[Wang 2008] Wang, M.; Wen, H.; Brehm, P. Function of neuromuscular synapses in the zebrafish choline-acetyltransferase mutant bajan (2008), J. Neurophysiol., 100, 1995-2004.
[Santamaria 2009] Santamaria, J.; Khalfallah, O.; Sauty, C.; Brunet, I.; Sibieude, M.; Mallet, J.; Berrard, S.; Lecomte, M.J. Silencing of choline acetyltransferase expression by lentivirus-mediated RNA interference in cultured cells and in the adult rodent brain (2009), J. Neurosci. Res., 87, 532-544.
[Yeung 2009] Yeung, W.L.; Lam, C.W.; Fung, L.W.; Hon, K.L.; Ng, P.C. Severe congenital myasthenia gravis of the presynaptic type with choline acetyltransferase mutation in a Chinese infant with respiratory failure (2009), Neonatology, 95, 183-186.
[Contestabile 2008] Contestabile, A.; Ciani, E.; Contestabile, A. The place of choline acetyltransferase activity measurement in the "cholinergic hypothesis" of neurodegenerative diseases (2008), Neurochem. Res., 33, 318-327.
[Murphy 2007] Murphy, E.M.; Defontgalland, D.; Costa, M.; Brookes, S.J.; Wattchow, D.A. Quantification of subclasses of human colonic myenteric neurons by immunoreactivity to Hu, choline acetyltransferase and nitric oxide synthase (2007), Neurogastroenterol. Motil., 19, 126-134.
[Lopez 2007] Lopez, J.M.; Morona, R.; Moreno, N.; Dominguez, L.; Gonzalez, A. Origins of spinal cholinergic pathways in amphibians demonstrated by retrograde transport and choline acetyltransferase immunohistochemistry (2007), Neurosci. Lett., 425, 73-77.
[Wang 2009] Wang, H.; Wang, R.; Zhao, Z.; Ji, Z.; Xu, S.; Holscher, C.; Sheng, S. Coexistences of insulin signaling-related proteins and choline acetyltransferase in neurons (2009), Brain Res., 1249, 237-243.
[Ray 2009] Ray, B.; Simon, J.R.; Lahiri, D.K. Determination of high-affinity choline uptake (HACU) and choline acetyltransferase (ChAT) activity in the same population of cultured cells (2009), Brain Res., 1297, 160-168.
[de Sales Santos 2010] de Sales Santos, I.M.; Feitosa, C.M.; de Freitas, R.M. Pilocarpine-induced seizures produce alterations on choline acetyltransferase and acetylcholinesterase activities and deficit memory in rats (2010), Cell. Mol. Neurobiol., 30, 569-575.
[Tateno 2009] Tateno, M.; Kato, S.; Sakurai, T.; Nukina, N.; Takahashi, R.; Araki, T. Mutant SOD1 impairs axonal transport of choline acetyltransferase and acetylcholine release by sequestering KAP3 (2009), Hum. Mol. Genet., 18, 942-955.
[Saito 2009] Saito, A.; Sato, T.; Okano, H.; Toyoda, K.; Bamba, H.; Kimura, S.; Bellier, J.P.; Matsuo, A.; Kimura, H.; Hisa, Y.; Tooyama, I. Axotomy alters alternative splicing of choline acetyltransferase in the rat dorsal motor nucleus of the vagus nerve (2009), J. Comp. Neurol., 513, 237-248.
[Fujii 2009] Fujii, T.; Masai, M.; Misawa, H.; Okuda, T.; Takada-Takatori, Y.; Moriwaki, Y.; Haga, T.; Kawashima, K. Acetylcholine synthesis and release in NIH3T3 cells coexpressing the high-affinity choline transporter and choline acetyltransferase (2009), J. Neurosci. Res., 87, 3024-3032.
[Burgess 2009] Burgess, A.; Saini, S.; Weng, Y.Q.; Aubert, I. Stimulation of choline acetyltransferase by C3d, a neural cell adhesion molecule ligand (2009), J. Neurosci. Res., 87, 609-616.
[Profita 2009] Profita, M.; Bonanno, A.; Siena, L.; Bruno, A.; Ferraro, M.; Montalbano, A.M.; Albano, G.D.; Riccobono, L.; Casarosa, P.; Pieper, M.P.; Gjomarkaj, M. Smoke, choline acetyltransferase, muscarinic receptors, and fibroblast proliferation in chronic obstructive pulmonary disease (2009), J. Pharmacol. Exp. Ther., 329, 753-763.
[de Freitas 2010] de Freitas, R.M. Lipoic acid increases hippocampal choline acetyltransferase and acetylcholinesterase activities and improvement memory in epileptic rats (2010), Neurochem. Res., 35, 162-170.
[Oh 2009] Oh, J.H.; Choi, B.J.; Chang, M.S.; Park, S.K. Nelumbo nucifera semen extract improves memory in rats with scopolamine-induced amnesia through the induction of choline acetyltransferase expression (2009), Neurosci. Lett., 461, 41-44.
[Sales 2010] Sales, I.M.; Freitas, R.L.; Saldanha, G.B.; Souza, G.F.; Freitas, R.M. Choline acetyltransferase and acetylcholinesterase activities are reduced in rat striatum and frontal cortex after pilocarpine-induced seizures (2010), Neurosci. Lett., 469, 81-83.
[Kitanishi 2013] Kitanishi, T.; Aimi, Y.; Kitano, H.; Suzuki, M.; Kimura, H.; Saito, A.; Shimizu, T.; Tooyama, I. Distinct localization of peripheral and central types of choline acetyltransferase in the rat cochlea (2013), Acta Histochem. Cytochem., 46, 145-152.
[Sakaue 2014] Sakaue, Y.; Bellier, J.P.; Kimura, S.; DEste, L.; Takeuchi, Y.; Kimura, H. Immunohistochemical localization of two types of choline acetyltransferase in neurons and sensory cells of the octopus arm (2014), Brain Struct. Funct., 219, 323-341.
[Hanada 2013] Hanada, K.; Kishimoto, S.; Bellier, J.; Kimura, H. Peripheral choline acetyltransferase in rat skin demonstrated by immunohistochemistry (2013), Cell Tissue Res., 351, 497-510.
[Fgaier 2015] Fgaier, H.; Mustafa, I.H.; Awad, A.A.; Elkamel, A. Modeling the interaction between beta-amyloid aggregates and choline acetyltransferase activity and its relation with cholinergic dysfunction through two-enzyme/two-compartment model (2015), Comput. Math. Methods Med., 2015, 923762.
[Bader 2014] Bader, S.; Klein, J.; Diener, M. Choline acetyltransferase and organic cation transporters are responsible for synthesis and propionate-induced release of acetylcholine in colon epithelium (2014), Eur. J. Pharmacol., 733, 23-33.
[Mukaetova-Ladinska 2013] Mukaetova-Ladinska, E.; Andras, A.; Milne, J.; Abdel-All, Z.; Borr, I.; Jaros, E.; Perry, R.; Honer, W.; Cleghorn, A.; Doherty, J.; Mcintosh, G.; Perry, E.; Kalaria, R.; Mckeith, I. Synaptic proteins and choline acetyltransferase loss in visual cortex in dementia with Lewy Bodies (2013), J. Neuropathol. Exp. Neurol., 72, 53-60.
[Tujioka 2014] Tujioka, K.; Thanapreedawat, P.; Yamada, T.; Yokogoshi, H.; Horie, K.; Kim, M.; Tsutsui, K.; Hayase, K. Effect of dietary gamma-aminobutyric acid on the nerve growth factor and the choline acetyltransferase in the cerebral cortex and hippocampus of ovariectomized female rats (2014), J. Nutr. Sci. Vitaminol., 60, 60-65.
[Vijayaraghavan 2013] Vijayaraghavan, S.; Karami, A.; Aeinehband, S.; Behbahani, H.; Grandien, A.; Nilsson, B.; Ekdahl, K.N.; Lindblom, R.P.; Piehl, F.; Darreh-Shori, T. Regulated extracellular choline acetyltransferase activity - the plausible missing link of the distant action of acetylcholine in the cholinergic anti-inflammatory pathway (2013), PLoS ONE, 8, e65936.
[Morey 2017] Morey, T.; Winick-Ng, W.; Seah, C.; Jane Rylett, R. Chaperone-mediated regulation of choline acetyltransferase protein stability and activity by HSC/HSP70, HSP90, and p97/VCP (2017), Front. Mol. Neurosci., 10, 415 .